Ortholog: cytochrome P450 family 107 subfamily B1
KEGG ortholog K21115
Symbol: CYP107B1

## Functional classification
- KEGG Orthology (KO) > Brite Hierarchies > Protein families: metabolism > Cytochrome P450
- Cytochrome P450 > Cytochrome P450, bacteria type > CYP107 family

## Cross-references
- COG: COG2124

## References
- Andersen JF and Hutchinson CR. Characterization of Saccharopolyspora erythraea cytochrome P-450 genes and enzymes, including 6-deoxyerythronolide B hydroxylase. J Bacteriol 174:725-35 (1992) PMID:1732208
